Pathway figure: L-Citrulline Supplementation Restrains Ferritinophagy-Mediated Ferroptosis to Alleviate Iron Overload-Induced Thymus Oxidative Damage and Immune Dysfunction
Paper: L-Citrulline Supplementation Restrains Ferritinophagy-Mediated Ferroptosis to Alleviate Iron Overload-Induced Thymus Oxidative Damage and Immune Dysfunction. Tongtong Ba, et al. Nutrients. 2022 Nov;14(21):4549. PMC9655478, F10
Candidate Homo sapiens genes, from OCR of the figure and alias matching: NCOA4, IL1B, MICE, GPX4, SOD1

Caption: The schematic illustration of underlying mechanism of L-cit alleviating oxidative damage and immune dysfunction. As a result, L-cit alleviates thymus histological damage, reduces the iron deposition, improves antioxidative capacity, and restrains NF-κB pathway in the mouse thymus and mTEC1 cells. NCOA4-mediated ferritinophagy and ferroptosis were attenuated. L-cit might target ferritinophagy-mediated ferroptosis to decrease iron deposition and exert antioxidation and anti-inflammation response, which could be a therapeutic strategy against iron overload-induced oxidative damage and immune dysfunction.
